Methylglyoxal degradation in Synechococcus sp. (strain ATCC 27144 / PCC 6301 / SAUG 1402/1) (Anacystis nidulans)

Class: Secondary metabolite metabolism

Sub-pathway: (R)-lactate from methylglyoxal
Step 2 of 2: Hydroxyacylglutathione hydrolase, gene gloB (syc0152_d), UniProt Q5N5S6, EC 3.1.2.6
  an S-(2-hydroxyacyl)glutathione + H2O = a 2-hydroxy carboxylate + glutathione + H(+) [RHEA:21864]
  Cofactors: Zn(2+)
  Evidence for the pathway: by sequence model
